MNXR116879: 9,9'-dicis-zeta-corotene:quinone oxidoreductase

Reaction: 7,9,9'-tri-cis-neurosporene + an electron-transfer quinol = 9,9'-di-cis-zeta-carotene + an electron-transfer quinone
Mass and charge balanced.
Compounds:
- 7,9,9'-tri-cis-neurosporene (MNXM1370533; chebi:62463), C40H58, charge 0, SMILES CC(C)=CCC/C(C)=C/C=C\C(C)=C/C=C/C(C)=C/C=C/C=C(C)/C=C/C=C(/C)CC/C=C(\C)CCC=C(C)C
- an electron-transfer quinol (MNXM162252; metacycM:ETR-Quinols), C6H2O2*4, charge 0, SMILES [*]C1=C([*])C(O)=C([*])C([*])=C1O
- 9,9'-di-cis-zeta-carotene (MNXM2796; chebi:48716), C40H60, charge 0, SMILES CC(C)=CCC/C(C)=C/CC/C(C)=C\C=C\C(C)=C\C=C\C=C(C)\C=C\C=C(\C)CC/C=C(\C)CCC=C(C)C
- an electron-transfer quinone (MNXM2824; metacycM:ETR-Quinones), C6O2*4, charge 0, SMILES [*]C1=C([*])C(=O)C([*])=C([*])C1=O

The same reaction in each source database:
- MetaCyc RXN-11356 (9,9'-dicis-zeta-corotene:quinone oxidoreductase; ZDS; zeta-carotene desaturase): 9,9'-di-cis-zeta-carotene + an electron-transfer quinone => 7,9,9'-cis-neurosporene + an electron-transfer quinol
- ModelSEED rxn21668 (zeta-carotene desaturase; 9,9'-dicis-zeta-carotene desaturase; 9,9'-dicis-zeta-corotene:quinone oxidoreductase; RXN-11356.c; ZDS): 9,9'-Di-cis-zeta-carotene + ETR-Quinones = 7,9,9'-tricis-Neurosporene + ETR-Quinols
